Organism: Homo sapiens

Regulation collected from pathway and interaction resources:
- EGR1 (Early growth response protein 1) regulates transcription of [this gene product] [TransmiR; PMID 20811575]
- MEF2A (Myocyte-specific enhancer factor 2A) regulates transcription of [this gene product] [TransmiR; PMID 22899845]
- MITF (Microphthalmia-associated transcription factor) regulates transcription of [this gene product] [TransmiR; PMID 19056895]
- MYCN (N-myc proto-oncogene protein) induces transcription of [this gene product] [TransmiR; PMID 27167114]

Target: hsa-miR-92b-3p
Identifier: MIMAT0003218